(22R,23R)-28-homobrassinolide (cpd26627) in ModelSEED biochemistry

formula C29H50O6, charge 0, mass 494.0; SMILES CC[C@@H](C(C)C)[C@@H](O)[C@H](O)[C@@H](C)[C@H]1CC[C@H]2[C@@H]3COC(=O)[C@H]4C[C@H](O)[C@H](O)C[C@]4(C)[C@H]3CC[C@]12C; InChIKey HJIKODJJEORHMZ-NNPZUXBVSA-N

Synonyms: 28-homoBL; 28-homobrassinolide; B-homo-7-oxastigmastan-6-one, 2,3,22,23-tetrahydroxy-, (2alpha,3alpha,5alpha,22R,23R)-

MetaCyc CPDQT-326

Consumed in:
- 3-phosphoadenylylsulfate + (22R,23R)-28-homobrassinolide <=> Adenosine 3-5-bisphosphate + 28-Homobrassinosteroid-Sulfates (rxn21167)
- 3-phosphoadenylylsulfate + (22R,23R)-28-homobrassinolide <=> Adenosine 3-5-bisphosphate + H+ + (22R,23R)-28-homobrassinolide-22-sulfate (rxn21168)